A drug

[Properties]
Formula: C36H53N7O6
Exact mass: 679.4057
Mol weight: 679.85

[Efficacy]
Analgesic, Opioid receptor agonist

[Targets]
OPRK1

[Pathways of the targets]
Neuroactive ligand-receptor interaction (hsa04080)

[Class]
Neuropsychiatric agent
DG01564  Opioid receptor agonist
DG01562  kappa-Opioid receptor agonist

This drug is Difelikefalin (USAN/INN).
KEGG drug D11111

[Classification]
Anatomical Therapeutic Chemical (ATC) classification > V VARIOUS > V03 ALL OTHER THERAPEUTIC PRODUCTS > V03A ALL OTHER THERAPEUTIC PRODUCTS > V03AX Other therapeutic products > V03AX04 Difelikefalin
Drug groups > Neuropsychiatric agent > DG01564  Opioid receptor agonist > DG01562  kappa-Opioid receptor agonist > DG02914  Difelikefalin
Target-based classification of drugs > G Protein-coupled receptors > Rhodopsin family > Opioid > OPRK1

[Comment]
Treatment of moderate to severe acute pain, moderate to severe chronic pain, and moderate to severe pruritus associated with chronic kidney disease
ATC code: V03AX04
Chemical structure group: DG02914
Product (DG02914): D10890<JP/US>

[Cross-references]
CAS: 1024828-77-0
PubChem: 376219035
